Automatic matches of the figure's words to Homo sapiens gene names (unchecked): DHFR, MTR, MTHFR, MTHFD1, CHAT
Automatic matches of the figure's words to Mus musculus gene names (unchecked): Dhfr, Mtr, Mthfr, thf, Mthfd1, Chat

Caption: Diagram of the folate metabolic cycle and links to other pathways 5-methyl-THF is the major species of folate derived from food and forms the recycling point for folate metabolism. It forms the rate-limiting step, through the action of methionine synthase (MTR), in the methylation of vitamin B12 and thus the rate-limiting step for the methylation of homocysteine to methionine. Thus, it is critical to folate metabolism generally and to the production of S-adenosyl methionine (SAM), the universal methyl donor for methylation reactions. MTHFD1 is a multi-role enzyme involved in three reactions in the folate pathway, forming a long route back to 5-methyl-THF. Tetrahydrofolate (THF) can be recycled back through 5, 10-methenyl THF, forming a short route and requiring B6 and serine to glycine reactions. Both long and short routes require methyleneTHF reductase (MTHFR) for the final step to 5-methyl-THF. MTHFD1 is further involved in recycling 10-formyl-THF to THF, fuelling purine synthesis. 5, 10-methenyl THF can also be reduced to dihydrofolate, fuelling pyrimidine synthesis. Other pathways include 5-methyl-THF feeding directly into biogenic amine and nitric oxide synthesis through the BH4 cycle, methionine feeding directly into the methylation pathway, and acetylcholine synthesis. Folic acid is an artificial substance that enters the folate cycle without any 1 carbon moiety to supply to the metabolic process and so acts to dilute the 1 carbon pool, as well as having other negative effects at higher doses (see text).
Paper: Folate Related Pathway Gene Analysis Reveals a Novel Metabolic Variant Associated with Alzheimer’s Disease with a Change in Metabolic Profile. Jaleel Miyan, et al. Metabolites. 2022 Jun;12(6):475. PMC9230919, F1
Pathway figure: Folate Related Pathway Gene Analysis Reveals a Novel Metabolic Variant Associated with Alzheimer’s Disease with a Change in Metabolic Profile
